xanomeline
organism not stated, Comparative Toxicogenomics Database, MeSH C075257

Xanomeline binds to protein:
- CHRM2 (PMID 11181912)

Interactions in context:
- xanomeline binds to and results in increased activity of CHRM1 protein (PMID 11181912, 21682298)
